MNXR177734: RXN0-6484.c

Reaction: nucleoside 5'-phosphate + an uncharged tRNA = a tRNA precursor with a short 3' extension
Not balanced or not checked.
EC numbers: 3.1.13.5 (ribonuclease D)

The same reaction in each source database:
- ModelSEED rxn26407 (RXN0-6484.c): CPD0-2353 = Nucleoside-Monophosphates + tRNAs
